Curated chemical-gene interactions, Comparative Toxicogenomics Database
Organism: Caenorhabditis elegans

Interactions in context:
- LAT-1 protein results in increased susceptibility to the compound (PMID 14594448)

Compound: black widow spider venom (MeSH C038599)
